Elovl1 (Very long chain fatty acid elongase 1, Q9JLJ5), Mus musculus
============================================================

Lipid metabolism enzyme curated in SwissLipids (SLP:000000257). Curated reactions: 3.

1. malonyl-CoA + eicosanoyl-CoA + H+ => CoA + 3-oxodocosanoyl-CoA + CO2 (RHEA:35328)
2. docosanoyl-CoA + malonyl-CoA + H+ => 3-oxotetracosanoyl-CoA + CoA + CO2 (RHEA:36508)
3. tetracosanoyl-CoA + malonyl-CoA + H+ => CoA + CO2 + 3-oxohexacosanoyl-CoA (RHEA:36516)